Pathway figure: miRNAs in renal fibrosis
Paper: The Role of MicroRNAs in Kidney Disease. Sydwell Mukhadi, et al. Noncoding RNA. 2015 Dec;1(3):192-221. PMC5932548, F4
Possible Homo sapiens genes, matched automatically to the figure's text: AZIN1, SMAD7, SMAD4

Caption: miRNAs in renal fibrosis. The TGF-β pathway is activated during renal fibrosis by the decrease in transcription of the Smad inhibitor Azin by miR-433. At the same time miR21 decreases the transcription of the inhibitory Smad7 leading to increased TGF-β signalling. However, miR29 inhibits collagen synthesis but the action of this miRNA is blocked by miR-149.
